Gluconeogenesis in Chlorobium chlorochromatii (strain CaD3)

Class: Carbohydrate biosynthesis

Member: Glucose-6-phosphate isomerase, gene pgi (Cag_0612), UniProt Q3ASZ0, EC 5.3.1.9
  alpha-D-glucose 6-phosphate = beta-D-fructose 6-phosphate [RHEA:11816]
  Location: Cytoplasm
  Function: Catalyzes the reversible isomerization of glucose-6-phosphate to fructose-6-phosphate.
  Evidence for the pathway: by sequence model
Member: Triosephosphate isomerase, gene tpiA (Cag_0497), UniProt Q3ATA5, EC 5.3.1.1
  D-glyceraldehyde 3-phosphate = dihydroxyacetone phosphate [RHEA:18585]
  Location: Cytoplasm
  Evidence for the pathway: by sequence model
